Simulated microgravity effects on transcriptomic profile of bone marrow cell culture
Hippo Signaling Pathway Involvement in Osteopotential Regulation of Murine Bone Marrow Cells Under Simulated Microgravity. Ekaterina Tyrina, et al. Cells. 2024 Nov;13(22). PMC11592674, F6

Simulated microgravity effects on transcriptomic profile of bone marrow cell culture. (a,b) Differential gene expression of Hippo signaling pathway components and regulators (Ajuba, Amot, Casp3, Dchs1, Fat4, Limd1, Lpp, Nf2, Wtip, Lats2, Mob1a, Mob1b, Sav1, Stk3, Meis1, Ptprz1, Lats1, Patj, Ywhaq), transcription factors Taz and Yap1 (Wwtr1, Yap1), their mediator Tead2 (Tead2) and Runx2 (Runx2), as well as target genes of the transcription factors Yap/Taz (Ccn2, Itgb2) and Runx2 (Alpl). (b) Heatmap, n = 3, *—p < 0.05. The data are presented as mean fold changes, smg vs. 1 g. Red—upregulation; blue—downregulation; white—no change; and gray—not assessed. Abbreviations: int (intact medium)—complete culture medium; ost—osteogenic culture medium; 1 g—standard culture conditions; smg—3D clinorotation for 14 days

Candidate Homo sapiens genes, from OCR of the figure and alias matching: PATJ, AMOT, PALS1, YAP1, FRMD6, STK3, LATS1, LATS2, MST1, SAV1, AJUBA, WTIP, SRC, LIMD1, CASP3, MEIS1, CCN2, DCHS1, FAT4, LPP, NF2, ITGB2, ALPL, TEAD2, RUNX2, PTPRZ1, YWHAQ
